(4-(m-Chlorophenylcarbamoyloxy)-2-butynyl)trimethylammonium Chloride
Homo sapiens, Comparative Toxicogenomics Database, MeSH D008455

(4-(m-Chlorophenylcarbamoyloxy)-2-butynyl)trimethylammonium Chloride binds to protein:
- CHRM4 (PMID 16709648)

Interactions in context:
- brucine promotes the reaction [(4-(m-Chlorophenylcarbamoyloxy)-2-butynyl)trimethylammonium Chloride binds to CHRM1 protein] (PMID 9224827)
- CHRM1 protein binds to (4-(m-Chlorophenylcarbamoyloxy)-2-butynyl)trimethylammonium Chloride (PMID 9224827)
- brucine promotes the reaction [(4-(m-Chlorophenylcarbamoyloxy)-2-butynyl)trimethylammonium Chloride binds to CHRM3 protein] (PMID 9224827)
- CHRM3 protein binds to (4-(m-Chlorophenylcarbamoyloxy)-2-butynyl)trimethylammonium Chloride (PMID 9224827)
- brucine promotes the reaction [(4-(m-Chlorophenylcarbamoyloxy)-2-butynyl)trimethylammonium Chloride binds to CHRM4 protein] (PMID 9224827)
- CHRM4 protein binds to (4-(m-Chlorophenylcarbamoyloxy)-2-butynyl)trimethylammonium Chloride (PMID 9224827)
- [WIN 62577 co-treated with Quinuclidinyl Benzilate] inhibits the reaction [(4-(m-Chlorophenylcarbamoyloxy)-2-butynyl)trimethylammonium Chloride binds to CHRM4 protein] (PMID 16709648)
